Traumatic brain injury induced activation of extracellular signal-regulated kinase
Rhubarb attenuates cerebral edema via inhibition of the extracellular signal-regulated kinase pathway following traumatic brain injury in rats. Zhaoyu Yang, et al. Pharmacogn Mag. 2018 Jan-Mar;14(53):134-139. PMC5858234, Figure 5

Traumatic brain injury induced activation of extracellular signal-regulated kinase. To attenuate the edema, rhubarb significantly inhibited the extracellular signal-regulated kinase signaling pathway to downregulate matrix metalloproteinase 9 and upregulate zonula occluden-1

Text mining of the figure suggests these Homo sapiens genes: TJP1, MAPK1, MAPK3, MMP9
